Fatty acid biosynthesis in Guillardia theta (Cryptophyte) (Cryptomonas phi)

Class: Lipid metabolism

Member: Acyl carrier protein, gene acpP, UniProt P29189
  Location: Plastid, chloroplast
  Function: Carrier of the growing fatty acid chain in fatty acid biosynthesis.
  Evidence for the pathway: by sequence model
